iECP_1309: penicillin breakdown
Organism: Escherichia coli 536
2 reactions and 4 genes.

- 6 Aminopenicillanic acid [extracellular space] <=> 6 Aminopenicillanic acid [periplasm]. 6 aminopenicillanic acid transport via outer membrane porin, encoded by ECP_0270 or ECP_0940 or ECP_1402 or ECP_2258.
- Penicillin G [extracellular space] <=> Penicillin G [periplasm]. Penicillin transport via outer membrane porin, encoded by ECP_0270 or ECP_0940 or ECP_1402 or ECP_2258.

Genes: ECP_0270, ECP_0940, ECP_1402, ECP_2258